Disseminated cancer cell dormancy: an awakening field
Mechanisms of disseminated cancer cell dormancy: an awakening field. María Soledad Sosa, et al. Nat Rev Cancer. ;14(9):611-622. PMC4230700, F3

a | In order to escape dormancy and become proliferative dormant disseminated tumour cells (DTCs) can inhibit bone morphogenetic protein (BMP) signalling by expressing inhibitors such as COCO. Proliferative DTCs also require activation of growth factor signalling via ERBB family receptors such as epidermal growth factor receptor (EGFR), which can be coupled to uPAR and β1 integrin signalling that can be activated by extracellular matrix (ECM) molecules such as fibrillar fibronectin (fFN) via α5β1 integrins or by heterotypic interaction with vascular cell adhesion protein 1 (VCAM1). Receptor tyrosine kinases like the ERBB family funnel proliferative signals through FAK, SRC and the MEK–ERK modules to cyclin D1 and cyclin D3 or through myosin light chain kinase (MLCK). Other growth-promoting pathways activated in proliferative DTCs include the canonical transforming growth factor-β1 (TGFβ1) signalling pathway. Signals between the EGFR and TGFβ signalling pathways are integrated through as yet unknown mechanisms. b | In dormant DTCs TGFβ2 and bone morphogenetic protein 4 (BMP4) or BMP7 signals predominate, activating p38, inhibiting ERK1 or ERK2 (for example, by TGFβ2, BMP7 or EDG2 inhibition), and inducing p21 and p27 cyclin-dependent kinase (CDK) inhibitors (in all cases). Specific TGFβ2 canonical (SMAD1 or SMAD5) and non-canonical signalling result in the upregulation of DEC2 and BMP7 signalling and induce NDRG1 that subsequently leads to the induction of cell cycle inhibitors and prostate cancer cell dormancy. Paradoxically, in mouse mammary cancer models NDRG1 was also shown to be induced by COCO and to support metastasis. Importantly, dormant DTCs may also be sensitive to the growth arrest-specific protein 6 (GAS6) or become unable to derive proliferative signals from fibronectin in the ECM through α5β1 integrins (previously reviewed in REF. ). Question marks indicate unknown mechanisms or factors.

Text mining of the figure suggests these Homo sapiens genes: TGFB1, TGFB2, EGFR, BMP4, BMP7, TGFBR1, TGFBR3, TGFBR2, AXL, BMPR2, SMAD1, SMAD3, SMAD2, CDK4, NDRG1, CCND3
